A compound

## Properties
  Formula: C9H11F2N3O4
  Exact mass: 263.0718
  Mol weight: 263.20

Name of this compound: Gemcitabine
KEGG compound C07650

## Comment
  Same as: D02368

## Cross-references
  CAS: 95058-81-4
  PubChem: 9852
  ChEBI: 175901
  PDB-CCD: GEO[PDBj]
  J-GLOBAL: J357.909C
